FeCl3 (cpd26289) in ModelSEED biochemistry

formula Cl3Fe, charge 0, mass 164.0; SMILES [Cl][Fe]([Cl])[Cl]; InChIKey RBTARNINKXHZNM-UHFFFAOYSA-K

Synonyms: Ferric chloride; Iron (III) chloride; ferric chloride; iron (III) chloride; iron trichloride; iron(III) chloride

MetaCyc CPD0-1693

Formed in:
- FeCl3 [inside] <=> FeCl3 [outside] (rxn39225)